Pathway figure: Schematic illustrating the working model of diabetes-induced bone marrow dysfunction
Paper: Dysregulated transforming growth factor-beta mediates early bone marrow dysfunction in diabetes. Jina J. Y. Kum, et al. Commun Biol. 2022;5:1145. PMC9616825, F8
Automatic matches of the figure's words to Homo sapiens gene names (unchecked): TGFB1, SP7, PPARG, CXCL12

Caption: Transforming growth factor-beta (TGFB) signaling in healthy bone tissues maintains a balance between osteoblastogenesis and adipogenesis, in collaboration through canonical Wnt signaling. At least for adipogenesis, TGFB restricts differentiation of marrow progenitor cells through the non-canonical TGFB-activated kinase 1 (TAK1) mechanism. Elevated glucose levels in diabetes suppress the TGFB signaling pathway, which, through alleviation of TAK1, leads to Pparg induction and expression of fatty acid- and lipid metabolism-regulating genes to favour adipogenesis. Dashed black arrows indicate linkages that require further investigation.
